A KEGG organism pathway
Organism: Homo sapiens (human) (Eukaryotes > Animals > Mammals > Primates)

## Interactions and regulation
- Key: -> activation, -| inhibition, => induced expression, =| repressed expression, --- binding, -+- dissociation, ..> indirect effect, -/- lost interaction, ... state change.
- PTEN -/- Phosphatidylinositol-3,4,5-trisphosphate
- EGF -> EGFR
- EGFR -> PIK3CA group (PIK3CA, PIK3CB, PIK3CD, PIK3R1, PIK3R2, PIK3R3); GRB2
- GRB2 -> SOS1/SOS2
- SOS1/SOS2 -> HRAS/KRAS/NRAS
- HRAS/KRAS/NRAS -> ARAF/RAF1/BRAF
- ARAF/RAF1/BRAF -> MAP2K1/MAP2K2 (phosphorylation)
- MAP2K1/MAP2K2 -> MAPK1/MAPK3 (phosphorylation)
- MAPK1/MAPK3 -> ELK1 (phosphorylation)
- PIK3CA group is linked to PDPK1 and ILK via Phosphatidylinositol-3,4,5-trisphosphate
- ILK -> AKT3/AKT1/AKT2 (phosphorylation)
- AKT3/AKT1/AKT2 -| CASP9; BAD; FOXO3 (phosphorylation)
- PDPK1 -> AKT3/AKT1/AKT2 (phosphorylation)
- KRAS -> ARAF/RAF1/BRAF
- the complex of AXIN1/AXIN2 + GSK3B + APC2/APC -/- CTNNB1
- CTNNB1 -> LEF1 group (LEF1, TCF7, TCF7L2, TCF7L1)
- LEF1 group => MYC; CCND1
- TP53 -/- CDKN1A; GADD45G/GADD45A/GADD45B; BAX; BAK1; DDB2; POLK

## Genes
- AKT3 (10000): AKT serine/threonine kinase 3 [K04456; EC 2.7.11.1]
- CDKN1A (1026): cyclin dependent kinase inhibitor 1A [K06625]
- APC2 (10297): APC regulator of Wnt signaling pathway 2 [K02085]
- GADD45G (10912): growth arrest and DNA damage inducible gamma [K04402]
- P3R3URF-PIK3R3 (110117499): P3R3URF-PIK3R3 readthrough [K02649]
- CTNNA1 (1495): catenin alpha 1 [K05691]
- CTNNA2 (1496): catenin alpha 2 [K05691]
- CTNNB1 (1499): catenin beta 1 [K02105]
- DDB2 (1643): damage specific DNA binding protein 2 [K10140]
- GADD45A (1647): growth arrest and DNA damage inducible alpha [K04402]
- EGF (1950): epidermal growth factor [K04357]
- EGFR (1956): epidermal growth factor receptor [K04361; EC 2.7.10.1]
- ELK1 (2002): ETS transcription factor ELK1 [K04375]
- ERBB2 (2064): erb-b2 receptor tyrosine kinase 2 [K05083; EC 2.7.10.1]
- AKT1 (207): AKT serine/threonine kinase 1 [K04456; EC 2.7.11.1]
- AKT2 (208): AKT serine/threonine kinase 2 [K04456; EC 2.7.11.1]
- FOXO3 (2309): forkhead box O3 [K09408]
- GRB2 (2885): growth factor receptor bound protein 2 [K04364]
- CTNNA3 (29119): catenin alpha 3 [K05691]
- GSK3B (2932): glycogen synthase kinase 3 beta [K03083; EC 2.7.11.26]
- APC (324): APC regulator of Wnt signaling pathway [K02085]
- HRAS (3265): HRas proto-oncogene, GTPase [K02833]
- ILK (3611): integrin linked kinase [K06272; EC 2.7.11.1]
- ARAF (369): A-Raf proto-oncogene, serine/threonine kinase [K08845; EC 2.7.11.1]
- KRAS (3845): KRAS proto-oncogene, GTPase [K07827]
- MLH1 (4292): mutL homolog 1 [K08734]
- MYC (4609): MYC proto-oncogene, bHLH transcription factor [K04377]
- GADD45B (4616): growth arrest and DNA damage inducible beta [K04402]
- NRAS (4893): NRAS proto-oncogene, GTPase [K07828]
- LEF1 (51176): lymphoid enhancer binding factor 1 [K04492]
- POLK (51426): DNA polymerase kappa [K03511; EC 2.7.7.7]
- PDPK1 (5170): 3-phosphoinositide dependent protein kinase 1 [K06276; EC 2.7.11.1]
- PIK3CA (5290): phosphatidylinositol-4,5-bisphosphate 3-kinase catalytic subunit alpha [K00922; EC 2.7.1.153]
- PIK3CB (5291): phosphatidylinositol-4,5-bisphosphate 3-kinase catalytic subunit beta [K00922; EC 2.7.1.153]
- PIK3CD (5293): phosphatidylinositol-4,5-bisphosphate 3-kinase catalytic subunit delta [K00922; EC 2.7.1.153]
- PIK3R1 (5295): phosphoinositide-3-kinase regulatory subunit 1 [K02649]
- PIK3R2 (5296): phosphoinositide-3-kinase regulatory subunit 2 [K02649]
- MAPK1 (5594): mitogen-activated protein kinase 1 [K04371; EC 2.7.11.24]
- MAPK3 (5595): mitogen-activated protein kinase 3 [K04371; EC 2.7.11.24]
- MAP2K1 (5604): mitogen-activated protein kinase kinase 1 [K04368; EC 2.7.12.2]
- MAP2K2 (5605): mitogen-activated protein kinase kinase 2 [K04369; EC 2.7.12.2]
- BAD (572): BCL2 associated agonist of cell death [K02158]
- PTEN (5728): phosphatase and tensin homolog [K01110; EC 3.1.3.16, 3.1.3.48, 3.1.3.67]
- BAK1 (578): BCL2 antagonist/killer 1 [K14021]
- BAX (581): BCL2 associated X, apoptosis regulator [K02159]
- RAF1 (5894): Raf-1 proto-oncogene, serine/threonine kinase [K04366; EC 2.7.11.1]
- CCND1 (595): cyclin D1 [K04503]
- SOS1 (6654): SOS Ras/Rac guanine nucleotide exchange factor 1 [K03099]
- SOS2 (6655): SOS Ras/Rho guanine nucleotide exchange factor 2 [K03099]
- BRAF (673): B-Raf proto-oncogene, serine/threonine kinase [K04365; EC 2.7.11.1]
- TCF7 (6932): transcription factor 7 [K02620]
- TCF7L2 (6934): transcription factor 7 like 2 [K04491]
- TP53 (7157): tumor protein p53 [K04451]
- AXIN1 (8312): axin 1 [K02157]
- AXIN2 (8313): axin 2 [K04385]
- TCF7L1 (83439): transcription factor 7 like 1 [K04490]
- CASP9 (842): caspase 9 [K04399; EC 3.4.22.62]
- PIK3R3 (8503): phosphoinositide-3-kinase regulatory subunit 3 [K02649]
- CDH1 (999): cadherin 1 [K05689]

## Compounds on the reference map, across all species
Phosphatidylinositol-3,4,5-trisphosphate

This pathway is Endometrial cancer - Homo sapiens (human).
KEGG pathway hsa05213
Class: Human Diseases > Cancer: specific types

Endometrial cancer (EC) is the most common gynaecological malignancy and the fourth most common malignancy in women in the developed world after breast, colorectal and lung cancer. Two types of endometrial carcinoma are distinguished with respect to biology and clinical course. Type-I carcinoma is related to hyperestrogenism by association with endometrial hyperplasia, frequent expression of estrogen and progesterone receptors and younger age, whereas type-II carcinoma is unrelated to estrogen, associated with atrophic endometrium, frequent lack of estrogen and progesterone receptors and older age. The morphologic differences in these cancers are mirrored in their molecular genetic profile with type I showing defects in DNA-mismatch repair and mutations in PTEN, K-ras, and beta-catenin, and type II showing aneuploidy, p53 mutations, and her2/neu amplification.

## Network elements
- Mutation-activated KRAS/NRAS to ERK signaling pathway (N00012): (KRAS*,NRAS*) -> RAF -> MEK -> ERK -> CCND1
- Mutation-inactivated PTEN to PI3K signaling pathway (N00052): PTEN* // PIP3 -> AKT
- Mutation-activated CTNNB1 to Wnt signaling pathway (N00058): (GSK3B+AXIN+APC) // CTNNB1* -> TCF/LEF => (BIRC5,MYC,CCND1)
- Mutation-inactivated TP53 to transcription (N00115): TP53* // (CDKN1A,GADD45,BAX,BAK1,DDB2,POLK)

## Diseases
- Endometrial cancer (H00026)

## Related pathways
- MAPK signaling pathway; ErbB signaling pathway; Cytokine-cytokine receptor interaction; Cell cycle; p53 signaling pathway; PI3K-Akt signaling pathway; Wnt signaling pathway; Adherens junction

## References
- Ryan AJ et al. Endometrial cancer. Cell Tissue Res 322:53-61 (2005) doi:10.1007/s00441-005-1109-5
- Lax SF. Molecular genetic pathways in various types of endometrial carcinoma: from a phenotypical to a molecular-based classification. Virchows Arch 444:213-23 (2004) doi:10.1007/s00428-003-0947-3
- Shiozawa T and Konishi I. Early endometrial carcinoma: clinicopathology, hormonal aspects, molecular genetics, diagnosis, and treatment. Int J Clin Oncol 11:13-21 (2006) doi:10.1007/s10147-005-0546-1
- Hecht JL and Mutter GL. Molecular and pathologic aspects of endometrial carcinogenesis. J Clin Oncol 24:4783-91 (2006) doi:10.1200/JCO.2006.06.7173
- Matias-Guiu X et al. Molecular pathology of endometrial hyperplasia and carcinoma. Hum Pathol 32:569-77 (2001) doi:10.1053/hupa.2001.25929
- Slomovitz BM et al. Her-2/neu overexpression and amplification in uterine papillary serous carcinoma. J Clin Oncol 22:3126-32 (2004) doi:10.1200/JCO.2004.11.154
- Saffari B et al. Amplification and overexpression of HER-2/neu (c-erbB2) in endometrial cancers: correlation with overall survival. Cancer Res 55:5693-8 (1995) PMID:7585656
- Kim D and Chung J. Akt: versatile mediator of cell survival and beyond. J Biochem Mol Biol 35:106-15 (2002) doi:10.5483/bmbrep.2002.35.1.106
